Type: synthetic organic

Targets:
Plasmodium falciparum phosphatidylinositol 4-kinase beta (inhibitor, inhibition; pIC50 9.1; plasmodium falciparum; PMID 31911293)
Plasmodium falciparum phosphatidylinositol 4-kinase beta (pEC50 7.5; plasmodium falciparum dd2; SYBR Green I assay; PMID 31911293)
Plasmodium falciparum phosphatidylinositol 4-kinase beta [PI4KB] (pEC50 7.6; plasmodium falciparum 3d7; SYBR Green I assay; PMID 31911293)

Ligand: CHMFL-PI4K-127